Organism: Drosophila melanogaster

Components:
- shrb (Charged multivesicular body protein 4, UniProt Q8T0Q4)
- Chmp1 (UniProt Q95SH2)
- Vps2 (UniProt Q9VBI3)
- Vps24 (UniProt Q9VN02)
- CHMP2B (UniProt Q9VRJ5)
- Vps60 (Charged multivesicular body protein 5, UniProt Q9VVI9)
- Vps20 (UniProt Q9W236)
- CG5498 (UniProt Q9Y124)

Evidence: biological system reconstruction evidence based on inference from background scientific knowledge used in manual assertion (ECO:0005547)
References: PMID 35563080, PMID 20059450, PMID 25486452

Complex: ESCRT-III complex
Complex Portal accession: CPX-2459

The ESCRT machinery, consisting of ESCRT-0 (CPX-2452), -I (CPX-2457/CPX-2460), -II (CPX-2458), -III (this complex) and -IV (VPS4-VTA1 complex, CPX-2462) has been implicated in membrane scission steps, transforming a single, continuous bilayer into two distinct bilayers, either from within the neck of a vesicle budding away from the cytoplasm or from within a membrane tubule, while segregating cargo throughout the process. ESCRT-0 binds to and clusters ubiquitinated cargo for delivery into multivesicular bodies, and recruits clathrin, ubiquitin ligases, and deubiquitinating enzymes. ESCRT-0 recruits ESCRT-I which engages ESCRT-II to nucleate ESCRT-III polymerization. VPS4-VTA1 complex, also known as ESCRT-IV, disassembles ESCRT-III to recycle its subunits. The ESCRT-III complex facilitates changes in membrane architecture by oligomerizing to form spiral, filament-like tubules, accumulation of which is associated with membrane constriction and fission. Disassembly of ESCRT-III by VPS4-VTA1 may be a required step for fission.

Gene Ontology: ESCRT III complex (GO:0000815); multivesicular body assembly (GO:0036258); protein transport to vacuole involved in ubiquitin-dependent protein catabolic process via the multivesicular body sorting pathway (GO:0043328); membrane fission (GO:0090148)